A compound

[Properties]
Formula: C4H12NO3P
Exact mass: 153.0555
Mol weight: 153.12

[Reactions]
this compound + Activated methyl group <=> N-Trimethyl-2-aminoethylphosphonate (R02592)
N-Monomethyl-2-aminoethylphosphonate <=> this compound (R04925)

[Pathways]
Phosphonate and phosphinate metabolism (map00440)

Name of this compound: N-Dimethyl-2-aminoethylphosphonate
KEGG compound C05680
Also called: 2-Dimethylaminoethylphosphonate

[Cross-references]
PubChem: 7987
ChEBI: 7265
J-GLOBAL: J431.382H
